Pth-Mouse-mineral homeostasis
GO-CAM causal activity model. Organism: Mus musculus.

Activities:
1. hormone activity, enabled by Pthlh [MGI:MGI:2153596, PMID 11606467]
   part of: calcium ion homeostasis [PMID 19968565]; magnesium ion homeostasis [PMID 19968565]; phosphate ion homeostasis [PMID 19968565]

2. calcium ion homeostasis
   occurs in: serum [PMID 19968565]; amniotic fluid [PMID 19968565]
   is causally upstream of bone mineralization [PMID 19968565]

3. magnesium ion homeostasis
   occurs in: serum [PMID 19968565]; amniotic fluid [PMID 19968565]
   is causally upstream of bone mineralization [PMID 19968565]

4. phosphate ion homeostasis
   occurs in: serum [PMID 19968565]; amniotic fluid [PMID 19968565]
   is causally upstream of bone mineralization [PMID 19968565]

5. DNA-binding transcription factor activity, enabled by Hoxa3 [PMID 21170035]
   is causally upstream of step 9 (parathyroid gland development) [PMID 19968565]; step 6 (thymus development) [PMID 19968565]

6. thymus development
   is causally upstream of step 7 (gene expression) [PMID 19968565]

7. gene expression
   input: Pth [PMID 19968565]
   occurs in: thymus [PMID 19968565]
   positively regulates (+) step 11 (Pth hormone activity) [PMID 19968565]

8. DNA-binding transcription factor activity, enabled by Gcm2 [MGI:MGI:1860721, PMID 10910362]
   is causally upstream of or within step 9 (parathyroid gland development) [PMID 19968565]

9. parathyroid gland development
   is causally upstream of step 10 (gene expression) [PMID 19968565]

10. gene expression
   input: Pth [PMID 19968565]
   occurs in: parathyroid gland [PMID 19968565]
   positively regulates (+) step 11 (Pth hormone activity) [PMID 19968565]

11. hormone activity, enabled by Pth [MGI:MGI:3525928, PMID 15601870]
   part of: calcium ion homeostasis [PMID 19968565]; magnesium ion homeostasis [PMID 19968565]; phosphate ion homeostasis [PMID 19968565]; biological_process [PMID 19968565]

12. biological process
   negatively regulates (-) step 13 (calcium ion transport) [PMID 19968565]

13. calcium ion transport
   part of: calcium ion homeostasis [PMID 19968565]

Gene products: Gcm2, Hoxa3, Pth, Pthlh